# 7SK (RNA component of 7SK nuclear ribonucleoprotein)

Organism: Homo sapiens
Source: OmniPath curated lncRNA targets

Targets, direction not stated (6):
- HMGA1 (high mobility group AT-hook 1): LncRNADisease; PMID 21087998, 21282977, 21957495
- TAT (tyrosine aminotransferase): LncRNADisease; PMID 20471949, 20976203
- CDK9 (cyclin dependent kinase 9): LncRNADisease; PMID 21098020
- HEXIM1 (HEXIM P-TEFb complex subunit 1): LncRNADisease; PMID 15201869, 15994294, 17671421, 18407829, 19239885, 19244621, 20675720, 20808803, 20926576, 22609015
- MEPCE (methylphosphate capping enzyme): LncRNADisease; PMID 17643375
- LARP7 (La ribonucleoprotein 7, transcriptional regulator): LncRNADisease; PMID 18249148, 18281698, 18483487, 21853533, 22488152
